MNXR95732: Aldehyde dehydrogenase formaldehyde NAD

Reaction: NADH + 2 H(+) + formate = formaldehyde + NAD(+) + H2O
Mass and charge balanced.
Compounds:
- NADH (MNXM10; chebi:57945), C21H27N7O14P2, charge -2, SMILES NC(=O)C1=CN([C@@H]2O[C@H](COP(=O)([O-])OP(=O)([O-])OC[C@H]3O[C@@H](N4C=NC5=C4N=CN=C5N)[C@H](O)[C@@H]3O)[C@@H](O)[C@H]2O)C=CC1
- H(+) (MNXM1; mnx:PROTON), H, charge 1, SMILES [H+]
- formate (MNXM39; chebi:15740), CHO2, charge -1, SMILES [H]C(=O)[O-]
- formaldehyde (MNXM1364673; chebi:16842), CH2O, charge 0, SMILES [H]C([H])=O
- NAD(+) (MNXM8; chebi:57540), C21H26N7O14P2, charge -1, SMILES NC(=O)C1=CC=C[N+]([C@@H]2O[C@H](COP(=O)([O-])OP(=O)([O-])OC[C@H]3O[C@@H](N4C=NC5=C4N=CN=C5N)[C@H](O)[C@@H]3O)[C@@H](O)[C@H]2O)=C1
- H2O (WATER; mnx:WATER), H2O, charge 0, SMILES [H]O[H]
EC numbers: 1.2.1.19 (aminobutyraldehyde dehydrogenase); 1.2.1.3 (aldehyde dehydrogenase (NAD(+))); 1.2.1.46 (formaldehyde dehydrogenase); 1.2.1.5 (aldehyde dehydrogenase [NAD(P)(+)])

The same reaction in each source database:
- BiGG ALDD1 (Aldehyde dehydrogenase formaldehyde NAD): Formate + 2 H+ + Nicotinamide adenine dinucleotide - reduced = Formaldehyde + H2O H2O + Nicotinamide adenine dinucleotide
- KEGG R00604 (formaldehyde:NAD+ oxidoreductase): Formaldehyde + NAD+ + H2O <=> Formate + NADH + H+
- MetaCyc FORMALDEHYDE-DEHYDROGENASE-RXN: formaldehyde + NAD+ + H2O => formate + NADH + 2 H+
- Rhea 16425: formaldehyde + NAD(+) + H2O = formate + NADH + 2 H(+)
- SABIO-RK 996: NAD+ + H2O + Formaldehyde = NADH + H+ + Formate
- ModelSEED rxn00429 (Formaldehyde:NAD+ oxidoreductase; Formaldehyde dehydrogenase; NAD-dependent formaldehyde dehydrogenase; NAD-linked formaldehyde dehydrogenase; R00604; aldehyde dehydrogenase (formaldehyde, NAD); formaldehyde dehydrogenase; formaldehyde:NAD+ oxidoreductase): H2O + NAD + Formaldehyde = NADH + Formate + 2 H+
- ModelSEED rxn33269 (Formaldehyde dehydrogenase; Formaldehyde:NAD+ oxidoreductase; NAD-dependent formaldehyde dehydrogenase; NAD-linked formaldehyde dehydrogenase; aldehyde dehydrogenase (formaldehyde, NAD); formaldehyde dehydrogenase; formaldehyde:NAD+ oxidoreductase; rxn294_m): H2O + NAD + Formaldehyde = NADH + Formate + 2 H+
- ModelSEED rxn33270 (Formaldehyde dehydrogenase; Formaldehyde:NAD+ oxidoreductase; NAD-dependent formaldehyde dehydrogenase; NAD-linked formaldehyde dehydrogenase; aldehyde dehydrogenase (formaldehyde, NAD); formaldehyde dehydrogenase; formaldehyde:NAD+ oxidoreductase; rxn294_p): H2O + NAD + Formaldehyde = NADH + Formate + 2 H+
- ModelSEED rxn33272 (Formaldehyde dehydrogenase; Formaldehyde:NAD+ oxidoreductase; NAD-dependent formaldehyde dehydrogenase; NAD-linked formaldehyde dehydrogenase; aldehyde dehydrogenase (formaldehyde, NAD); formaldehyde dehydrogenase; formaldehyde:NAD+ oxidoreductase; rxn294_r): H2O + NAD + Formaldehyde = NADH + Formate + 2 H+
- VMH ALDD1: Water + Nicotinamide adenine dinucleotide + formaldehyde => 2 h + Nicotinamide adenine dinucleotide - reduced + Formate
